SynGO synapse annotation of Rps26
Organism: Mus musculus
Type: Gene Ontology causal activity model
Rationale: 18/5/2018 Pim rule: NAS_CPLX_1 rationale: Ribosomes are present in the axonal compartment (Fig.1, RL22 used as marker protein using the RiboTag mouse line; electron and fluorescence microscopy) and protein translation is shown to occur in this compartment (PMID:27321671). RS26 is a generally accepted constituent of the ribosome. No functions of RS26 are known independent from the ribosomal complex. Inference to term "translation (GO:0006412)" occurs_in "presynapse (GO:0098793)" is trivial. C_ref CC: SynGO ID #1681 ("presynaptic ribosome") P_inf CC: SynGO ID #3211 P_inf CC additional: - Distler et al.(2014), PMID:25211037, Table S1, prep:synapse Complex membership: RS26 protein is a fixed member of the 40S ribosomal subunit complex. - Shown in crystal structure (PMID:28138070, see Fig.1, name: es26) - GO annotations to "structural constituent of ribosome (GO:0003735)" (ISO and IEA). Experimental description: "In-depth protein profiling of the postsynaptic density from mouse hippocampus using data-independent acquisition proteomics."
Gene products: Rps26

Annotated activities:
1. activity of Rps26 [author statement without traceable support: PMID 25211037]
   part of: translation at presynapse [PMID 25211037]